EC 1.1.1.330: very-long-chain 3-oxoacyl-CoA reductase

Reaction catalysed:
- a very-long-chain (3R)-3-hydroxyacyl-CoA + NADP(+) = a very-long-chain 3-oxoacyl-CoA + NADPH + H(+)
Other names: very-long-chain 3-ketoacyl-CoA reductase; very-long-chain beta-ketoacyl-CoA reductase
Comments:
- The second component of the elongase, a microsomal protein complex responsible for extending palmitoyl-CoA and stearoyl-CoA (and modified forms thereof) to very-long-chain acyl CoAs.
- The enzyme is active with substrates with chain length of C16 to C34, depending on the species. cf. EC 2.3.1.199, EC 4.2.1.134 and EC 1.3.1.93.
- Formerly EC 1.1.1.n13 and EC 2.3.1.119.
Class: Oxidoreductases (EC 1.-.-.-) > Acting on the CH-OH group of donors (EC 1.1.-.-) > With NAD(+) or NADP(+) as acceptor (EC 1.1.1.-)
Rhea reactions: a very-long-chain (3R)-3-hydroxyacyl-CoA + NADP(+) = a very-long-chain 3-oxoacyl-CoA + NADPH + H(+) (RHEA:48680)
Pathways recorded on its proteins:
- Lipid metabolism; fatty acid biosynthesis (52)
- Steroid biosynthesis; estrogen biosynthesis (11)

Swiss-Prot proteins (52 in 50 organisms):
- Anas platyrhynchos (Mallard) (Anas boschas): HSD17B12 (O57314)
- Arabidopsis thaliana (Mouse-ear cress): KCR1 (Q8L9C4)
- Aspergillus clavatus (strain ATCC 1007 / CBS 513.65 / DSM 816 / NCTC 3887 / NRRL 1 / QM 1276 / 107): ACLA_070510 (A1C6J8)
- Aspergillus fischeri (strain ATCC 1020 / DSM 3700 / CBS 544.65 / FGSC A1164 / JCM 1740 / NRRL 181 / WB 181) (Neosartorya fischeri): NFIA_086780 (A1DH66)
- Aspergillus fumigatus (strain ATCC MYA-4609 / CBS 101355 / FGSC A1100 / Af293) (Neosartorya fumigata): AFUA_2G11540 (Q4X117)
- Aspergillus fumigatus (strain CBS 144.89 / FGSC A1163 / CEA10) (Neosartorya fumigata): AFUB_027290 (B0XSI3)
- Aspergillus nidulans (strain FGSC A4 / ATCC 38163 / CBS 112.46 / NRRL 194 / M139) (Emericella nidulans): AN5861 (Q5B0R9)
- Aspergillus niger (strain ATCC MYA-4892 / CBS 513.88 / FGSC A1513): An02g03570 (A2QCH3)
- Aspergillus oryzae (strain ATCC 42149 / RIB 40) (Yellow koji mold): AO090026000492 (Q2UET3)
- Aspergillus terreus (strain NIH 2624 / FGSC A1156): ATEG_01423 (Q0CY11)
- Bos taurus (Bovine): HSD17B12 (Q5E9H7)
- Botrytis cinerea (strain B05.10) (Noble rot fungus) (Botryotinia fuckeliana): BC1G_11561 (A6SG70)
- Caenorhabditis briggsae: let-767 (Q60V51)
- Caenorhabditis elegans: let-767 (Q09517)
- Candida albicans (strain SC5314 / ATCC MYA-2876) (Yeast): CAALFM_CR06070WA (Q59V93)
- Candida glabrata (strain ATCC 2001 / BCRC 20586 / JCM 3761 / NBRC 0622 / NRRL Y-65 / CBS 138) (Yeast) (Nakaseomyces glabratus): CAGL0H07513g (Q6FRM0)
- Chaetomium globosum (strain ATCC 6205 / CBS 148.51 / DSM 1962 / NBRC 6347 / NRRL 1970) (Soil fungus): CHGG_04239 (Q2H1V7)
- Coccidioides immitis (strain RS) (Valley fever fungus): CIMG_08188 (Q1DNC5)
- Coprinopsis cinerea (strain Okayama-7 / 130 / ATCC MYA-4618 / FGSC 9003) (Inky cap fungus) (Hormographiella aspergillata): CC1G_02019 (A8N6B4)
- Cryptococcus deneoformans (strain B-3501A) (Cryptococcus neoformans var. neoformans serotype D): CNBH0660 (P0CR35)
- Cryptococcus deneoformans (strain JEC21 / ATCC MYA-565) (Cryptococcus neoformans var. neoformans serotype D): CNI00690 (P0CR34)
- Danio rerio (Zebrafish) (Brachydanio rerio): hsd17b12a (Q6P3L6), hsd17b12b (Q6QA33)
- Debaryomyces hansenii (strain ATCC 36239 / CBS 767 / BCRC 21394 / JCM 1990 / NBRC 0083 / IGC 2968) (Yeast) (Torulaspora hansenii): DEHA2G10780g (Q6BIG0)
- Eremothecium gossypii (strain ATCC 10895 / CBS 109.51 / FGSC 9923 / NRRL Y-1056) (Yeast) (Ashbya gossypii): ADR059C (Q75A60)
- Histoplasma mississippiense (Darling's disease fungus): HCAG_07127 (A6RBW9)
- Homo sapiens (Human): HSD17B12 (Q53GQ0)
- Kluyveromyces lactis (strain ATCC 8585 / CBS 2359 / DSM 70799 / NBRC 1267 / NRRL Y-1140 / WM37) (Yeast) (Candida sphaerica): KLLA0B09812g (Q6CVS4)
- Laccaria bicolor (strain S238N-H82 / ATCC MYA-4686) (Bicoloured deceiver) (Laccaria laccata var. bicolor): LACBIDRAFT_192627 (B0D8R3)
- Lodderomyces elongisporus (strain ATCC 11503 / CBS 2605 / JCM 1781 / NBRC 1676 / NRRL YB-4239) (Yeast) (Saccharomyces elongisporus): LELG_03198 (A5E0R1)
- Macaca fascicularis (Crab-eating macaque) (Cynomolgus monkey): HSD17B12 (Q4R5G7)
- Malassezia globosa (strain ATCC MYA-4612 / CBS 7966) (Dandruff-associated fungus): MGL_1839 (A8Q1U2)
- Meyerozyma guilliermondii (strain ATCC 6260 / CBS 566 / DSM 6381 / JCM 1539 / NBRC 10279 / NRRL Y-324) (Yeast) (Candida guilliermondii): PGUG_04787 (A5DND6)
- Mus musculus (Mouse): Hsd17b12 (O70503)
- Mycosarcoma maydis (Corn smut fungus) (Ustilago maydis): UMAG_04441 (Q4P622)
- Neurospora crassa (strain ATCC 24698 / 74-OR23-1A / CBS 708.71 / DSM 1257 / FGSC 987): NCU11297 (Q7RYE5)
- Parastagonospora nodorum (strain SN15 / ATCC MYA-4574 / FGSC 10173) (Glume blotch fungus) (Phaeosphaeria nodorum): SNOG_13627 (Q0U3N7)
- Podospora anserina (strain S / ATCC MYA-4624 / DSM 980 / FGSC 10383) (Pleurage anserina): Pa_6_6580 (B2B3L4)
- Pyrenophora tritici-repentis (strain Pt-1C-BFP) (Wheat tan spot fungus) (Drechslera tritici-repentis): PTRG_11203 (B2WMJ3)
- Pyricularia oryzae (strain 70-15 / ATCC MYA-4617 / FGSC 8958) (Rice blast fungus) (Magnaporthe oryzae): MGG_05096 (A4QTE3)
- Rattus norvegicus (Rat): Hsd17b12 (Q6P7R8)
- Saccharomyces cerevisiae (strain ATCC 204508 / S288c) (Baker's yeast): IFA38 (P38286)
- Saccharomyces cerevisiae (strain RM11-1a) (Baker's yeast): SCRG_02811 (B3LN00)
- Saccharomyces cerevisiae (strain YJM789) (Baker's yeast): SCY_0371 (A6ZLA1)
- Scheffersomyces stipitis (strain ATCC 58785 / CBS 6054 / NBRC 10063 / NRRL Y-11545) (Yeast) (Pichia stipitis): PICST_79198 (A3LXZ3)
- Schizosaccharomyces pombe (strain 972 / ATCC 24843) (Fission yeast): SPAC4G9.15 (Q10245)
- Sclerotinia sclerotiorum (strain ATCC 18683 / 1980 / Ss-1) (White mold) (Whetzelinia sclerotiorum): SS1G_14012 (A7F8T1)
- Vanderwaltozyma polyspora (strain ATCC 22028 / DSM 70294 / BCRC 21397 / CBS 2163 / NBRC 10782 / NRRL Y-8283 / UCD 57-17) (Kluyveromyces polysporus): Kpol_513p6 (A7TMJ2)
- Xenopus laevis (African clawed frog): hsd17b12-a (Q5XG41), hsd17b12-b (Q8AVY8)
- Xenopus tropicalis (Western clawed frog) (Silurana tropicalis): hsd17b12 (Q28IU1)
- Yarrowia lipolytica (strain CLIB 122 / E 150) (Yeast) (Candida lipolytica): YALI0A06787g (Q6CHP1)
